tyramine(in) = tyramine(out)
Rhea reaction RHEA:74783

Participants:
- tyramine [tyraminium] (inside): CHEBI:327995; formula C8H12NO, charge 1; SMILES [NH3+]CCc1ccc(O)cc1
- tyramine [tyraminium] (outside): CHEBI:327995; formula C8H12NO, charge 1; SMILES [NH3+]CCc1ccc(O)cc1
Reaction SMILES (left to right): [NH3+]CCC1=CC=C(O)C=C1>>[NH3+]CCC1=CC=C(O)C=C1
Status: approved, transport across a membrane, chemically balanced.

Enzymes curated in Swiss-Prot (15 proteins, 7 organisms):
- Homo sapiens (Human): SLC22A2, Solute carrier family 22 member 2 (O15244; experimental; PMID:17460754); SLC22A3, Solute carrier family 22 member 3 (O75751; experimental; PMID:10196521); SLC29A4, Equilibrative nucleoside transporter 4 (Q7RTT9; experimental; PMID:16099839); SLC29A3, Equilibrative nucleoside transporter 3 (Q9BZD2; experimental; PMID:19164483)
- Bos taurus (Bovine): SLC29A3, Equilibrative nucleoside transporter 3 (A1A4N1; by similarity)
- Mus musculus (Mouse): Slc22a2, Solute carrier family 22 member 2 (O70577; by similarity); Slc29a4, Equilibrative nucleoside transporter 4 (Q8R139; by similarity); Slc29a3, Equilibrative nucleoside transporter 3 (Q99P65; by similarity); Slc22a3, Solute carrier family 22 member 3 (Q9WTW5; by similarity)
- Oryctolagus cuniculus (Rabbit): SLC22A2, Solute carrier family 22 member 2 (Q8MJI6; by similarity)
- Pongo abelii (Sumatran orangutan) (Pongo pygmaeus abelii): SLC22A2, Solute carrier family 22 member 2 (Q5R5H7; by similarity)
- Rattus norvegicus (Rat): Slc22a3, Solute carrier family 22 member 3 (O88446; by similarity); Slc29a3, Equilibrative nucleoside transporter 3 (Q80WK7; by similarity); Slc22a2, Solute carrier family 22 member 2 (Q9R0W2; by similarity)
- Sus scrofa (Pig): SLC22A2, Solute carrier family 22 member 2 (O02713; by similarity)

Literature: PMID:19164483, PMID:17460754
